MNXR174561: Mg2+-ATPase

Reaction: H(+) [side 1] + ADP [side 1] + 1-(9Z)-octadecenoyl-2-(9Z,12Z)-octadecadienoyl-sn-glycero-3-phosphate [side 2] + phosphate [side 1] = ATP [side 1] + 1-(9Z)-octadecenoyl-2-(9Z,12Z)-octadecadienoyl-sn-glycero-3-phosphate [side 1] + H2O [side 1]
Mass and charge balanced. Transport between compartments.
Compounds:
- H(+) (MNXM1; mnx:PROTON), H, charge 1, SMILES [H+]
- ADP (MNXM40333; chebi:456216), C10H12N5O10P2, charge -3, SMILES NC1=NC=NC2=C1N=CN2[C@@H]1O[C@H](COP(=O)([O-])OP(=O)([O-])[O-])[C@@H](O)[C@H]1O
- 1-(9Z)-octadecenoyl-2-(9Z,12Z)-octadecadienoyl-sn-glycero-3-phosphate (MNXM66670; chebi:74563), C39H69O8P, charge -2, SMILES CCCCC/C=C\C/C=C\CCCCCCCC(=O)O[C@H](COC(=O)CCCCCCC/C=C\CCCCCCCC)COP(=O)([O-])[O-]
- phosphate (MNXM9; chebi:43474), HO4P, charge -2, SMILES [H]OP(=O)([O-])[O-]
- ATP (MNXM3; chebi:30616), C10H12N5O13P3, charge -4, SMILES NC1=NC=NC2=C1N=CN2[C@@H]1O[C@H](COP(=O)([O-])OP(=O)([O-])OP(=O)([O-])[O-])[C@@H](O)[C@H]1O
- H2O (WATER; mnx:WATER), H2O, charge 0, SMILES [H]O[H]
EC numbers: 3.6.3.1 (Transferred entry: 7.6.2.1)

The same reaction in each source database:
- ModelSEED rxn18234 (Mg2+-ATPase; 3.6.3.1-RXN.ce.metaexp.CPD-8270_CPD-8270; ATP phosphohydrolase (phospholipid-flipping); aminophospholipid-transporting ATPase; flippase; phospholipid-translocating ATPase): H2O [inside] + ATP [inside] + 1-(9Z-octadecenoyl)-2-(9Z, 12Z-octadecadienoyl)-sn-glycero-3-phosphate [inside] = ADP [inside] + Phosphate [inside] + H+ [inside] + 1-(9Z-octadecenoyl)-2-(9Z, 12Z-octadecadienoyl)-sn-glycero-3-phosphate [outside]
